Regulon: IscR regulon
Organism: Burkholderia xenovorans LB400
Source: RegPrecise 3
Regulator type: Transcription factor
Regulation mode: activator (repressor)
Size: 8 genes in 1 operons
Method: comparative genomics reconstruction; positions are relative to the first gene's start codon
Biological process: Iron-sulfur cluster biogenesis
Effector: Iron-sulfur cluster redox state
Regulator family: Rrf2
Regulator locus tag: Bxe_A1552
Regulog: IscR - Burkholderia

Regulated operons:
Operon iscR-iscS-iscU-iscA-hscB-hscA-fdx-yfhJ
  Sites: ATACTTGACTAAATCGGTCATGTAT at -68 (score 7); ATACTTGACAAAACTTGTCGAGAAT at -41 (score 7.2)
  iscR (Bxe_A1552): Iron-sulfur cluster regulator IscR
  iscS (Bxe_A1553): Cysteine desulfurase (EC 2.8.1.7), IscS subfamily
  iscU (Bxe_A1554): Iron-sulfur cluster assembly scaffold protein IscU
  iscA (Bxe_A1555): Iron binding protein IscA for iron-sulfur cluster assembly
  hscB (Bxe_A1556): Chaperone protein HscB
  hscA (Bxe_A1557): Chaperone protein HscA
  fdx (Bxe_A1558): Ferredoxin, 2Fe-2S type, ISC system
  yfhJ (Bxe_A1559): putative Fe-S cluster assembly protein
